Caption: ETI activates both an AtRbohD-dependent ROI burst and SID2-dependent SA accumulation via ADR1-L2. Activated ADR1-L2 initiates cell death and disease resistance via SA-dependent and -independent pathways. EDS1 functions downstream of activated ADR1-L2 as a positive regulator of both SA accumulation and of the SA-independent pathway. ADR1-L2 also triggers SA via a pathway that is controlled by LSD1 and antagonized by EDS1. Therefore, the spread of this SA accumulation is spatially down-regulated through a combined action of EDS1 and LSD1. Due to its position in these feedback loops, SA functions both up- and down-stream of ADR1-L2.
Paper: Genetic Requirements for Signaling from an Autoactive Plant NB-LRR Intracellular Innate Immune Receptor. Melinda Roberts, et al. PLoS Genet. 2013 Apr;9(4):e1003465. PMC3636237, F9
Pathway figure: Genetic Requirements for Signaling from an Autoactive Plant NB-LRR Intracellular Innate Immune Receptor
